MNXR205291: reaction in the MetaNetX namespace

Reaction: 13-hydroperoxy-H4-neuroprostane (MNXM1560449) + 17-peroxy-docosahexaenoate (MNXM164067) = 2 (4Z,7Z,10Z,13Z,16Z,19Z)-docosahexaenoate (MNXM7161) + 3 O2 (MNXM735438)
Mass and charge balanced.
Compounds:
- 13-hydroperoxy-H4-neuroprostane (MNXM1560449; vmhM:CE6449), C22H31O6, charge -1, SMILES CC[C@H]1C2CC(OO2)[C@H]1C=C[C@H](C/C=C/C/C=C\C/C=C/CCC(=O)[O-])OO
- 17-peroxy-docosahexaenoate (MNXM164067; biggM:CE6435), C22H31O4, charge -1, SMILES CC/C=C/CC(/C=C/C=C/C/C=C/C/C=C/C/C=C/CCC(=O)[O-])OO
- (4Z,7Z,10Z,13Z,16Z,19Z)-docosahexaenoate (MNXM7161; chebi:77016), C22H31O2, charge -1, SMILES CC/C=C\C/C=C\C/C=C\C/C=C\C/C=C\C/C=C\CCC(=O)[O-]
- O2 (MNXM735438; chebi:15379), O2, charge 0, SMILES O=O

The same reaction in each source database:
- VMH HMR_1414: 3 O2 + 2 cervonic acid, C22:6 n-3 => h + 17-peroxy-docosahexaenoate + 13-hydroperoxy-H4-neuroprostane
